Reaction: NADH (MNXM10) + 4-chlorophenylacetate (MNXM1801) + O2 (MNXM735438) = 3,4-dihydroxyphenylacetate (MNXM645) + NAD(+) (MNXM8)
Not balanced or not checked.

The same reaction in each source database:
- ModelSEED: NADH + O2 + H+ + 4-Chlorophenylacetate = NAD + Homoprotocatechuate

Names: 4-chlorophenylacetate,NADH:oxygen oxidoreductase (3,4-hydroxylating,; dechlorinating); 4-chlorophenylacetate 3,4-dioxygenase
EC numbers: 1.14.12.9 (4-chlorophenylacetate 3,4-dioxygenase)
Source identifiers: ModelSEED rxn02368
MetaNetX MNXR134356
